# Bergamottin
KEGG compound C22152

[Properties]
- Formula: C21H22O4
- Exact mass: 338.1518
- Mol weight: 338.40

[Reactions]
- Bergamottin <=> Epoxybergamottin (R12876)
- Bergaptol + Geranyl diphosphate <=> Bergamottin + Diphosphate (R12881, EC 2.5.1.-)
- Bergapten <=> Bergamottin (R12882)

[Pathways]
- Biosynthesis of various plant secondary metabolites (map00999)
- Biosynthesis of secondary metabolites (map01110)

[Classification]
- Secondary metabolites in pathway maps [br08011.html] > Biosynthetic pathways and modules of secondary metabolites

[Cross-references]
- CAS: 7380-40-7
- PubChem: 405226343
- PDB-CCD: HJJ[PDBj]
